C1y-C5x:*-*:C2x+C2y+O1a-C2x+C2y+O5x
KEGG reaction class RC01202 (atom-type changes at the reaction centre, the different atoms and the matched atoms)

Substrate-product pairs
  10-Hydroxy-alpha-humulene / Zerumbone
  Salutaridine / Salutaridinol

Reactions
  10-Hydroxy-alpha-humulene + NAD+ <=> Zerumbone + NADH + H+ (R09988)
  Salutaridinol + NADP+ <=> Salutaridine + NADPH + H+ (R04697)

Pathways
  Isoquinoline alkaloid biosynthesis (rn00950)
  Metabolic pathways (rn01100)
  Biosynthesis of secondary metabolites (rn01110)

Orthologs
  salutaridine reductase (NADPH) [EC:1.1.1.248] (K13392)
